Operon: yafC
Organism: Escherichia coli K-12 MG1655
Source: RegulonDB 14.5
Location: 229967-230881, reverse strand
Promoter sequences: the transcription start is the capital letter

Genes in order:
1. yafC (b0208): DNA-binding transcriptional regulator YafC

Transcription units:
- yafC; repressed by Nac. Weak evidence, PMID 34903045.
